Kinetic measurements of one enzymatic reaction
Rattus norvegicus: aquacobalamin reductase (NADPH) (EC 1.16.1.5).
  forward direction; rate law Michaelis-Menten; pH 7.5, 45 °C; Km(NADPH) 1.4e-05 M, concentration(Aquacob(III)alamin) 0.0001 M, concentration(NADPH) 0 to 0.0002 M
Rattus norvegicus: aquacobalamin reductase (NADPH) (EC 1.16.1.5). Source: Mitochondrial NADPH-linked aquacobalamin reductase is distinct from the NADPH-linked enzyme from microsomal membranes in rat liver (PMID 8229302).
  forward direction; tissue liver; rate law Michaelis-Menten; pH 8.2, 40 °C; concentration(NADPH) 0.0002 M, Vmax 0.0001067 mol s^-1 g^-1, Km(Aquacob(III)alamin) 0.000208 M
  forward direction; tissue liver; rate law Michaelis-Menten; pH 8.2, 40 °C; concentration(NADPH) 0 to 0.0002 M, concentration(Aquacob(III)alamin) 0.0001 M, Km(NADPH) 4.8e-06 M, Vmax 0.0001067 mol s^-1 g^-1
Rattus norvegicus: aquacobalamin reductase (NADPH) (EC 1.16.1.5). Source: Purification and characterization of aquacobalamin reductases from mammals (PMID 9250994).
  forward direction; tissue liver; rate law Michaelis-Menten; pH 7.5, 45 °C; Km(Aquacob(III)alamin) 5.8e-05 M, concentration(Aquacob(III)alamin) 0 to 0.0001 M, concentration(NADPH) 0.0002 M
  forward direction; tissue liver; rate law Michaelis-Menten; pH 7.5, 45 °C; Km(NADPH) 1.4e-05 M, concentration(Aquacob(III)alamin) 0.0001 M, concentration(NADPH) 0 to 0.0002 M
  forward direction; tissue liver; rate law Michaelis-Menten; pH 8.2, 50 °C; concentration(Aquacob(III)alamin) 0 to 0.0001 M, Km(Aquacob(III)alamin) 0.000208 M, concentration(NADPH) 0.0002 M
  forward direction; tissue liver; rate law Michaelis-Menten; pH 8.2, 50 °C; Km(NADPH) 4.8e-06 M, concentration(Aquacob(III)alamin) 0.0001 M, concentration(NADPH) 0 to 0.0002 M
Rattus norvegicus: aquacobalamin reductase (NADPH) (EC 1.16.1.5), Por (P00388). Source: NADPH-cytochrome c (P-450) reductase has the activity of NADPH-linked aquacobalamin reductase in rat liver microsomes (PMID 1540649).
  forward direction; tissue liver; rate law Michaelis-Menten; pH 7.5, 45 °C; concentration(NADPH) 0.0002 M, Km(Aquacob(III)alamin) 5.8e-05 M

Reaction: H+ + NADPH + 2 Aquacob(III)alamin <-> 2 H2O + NADP+ + 2 Cob(II)alamin (SABIO-RK)